Targeting Membrane Trafficking as a Strategy for Cancer Treatment
Targeting Membrane Trafficking as a Strategy for Cancer Treatment. Nydia Tejeda-Muñoz, et al. Vaccines (Basel). 2022 May;10(5):790. PMC9144176, F1

Model of the Wnt/β-catenin pathway in presence of Wnt ligand. Binding of Wnt to the receptors Frizzled (Fz) and Lrp6 leads to inhibition of β-catenin degradation. After stabilization, β-catenin is translocated into the nucleus and interacts with members of the TCF/Lef-1 family of transcription factors to co-activate expression of numerous oncogenes involved in proliferation and migration, in particular Cyclin D1 and c-myc, as well as other genes, including Twist, Snail, ZEB1, and MITF, thus, facilitating EMT. Created with BioRender.com (accessed on 29 April 2022).

Candidate Homo sapiens genes, from OCR of the figure and alias matching: CTNNB1, CCND1, GSK3B, ZEB1, MITF
Candidate Mus musculus genes, from OCR of the figure and alias matching: Ctnnb1, Ccnd1, Zeb1, Mitf
